Reaction: L-lysine (MNXM1364268) + floxuridine (MNXM6122) = 3'-L-Lysyl-floxuridine (MNXM166058) + H2O (WATER)
Not balanced or not checked.
Compounds:
- L-lysine (MNXM1364268; chebi:32551), C6H15N2O2, charge 1, SMILES [NH3+]CCCC[C@H]([NH3+])C(=O)[O-]
- floxuridine (MNXM6122; chebi:60761), C9H11FN2O5, charge 0, SMILES O=C1NC(=O)N([C@H]2C[C@H](O)[C@@H](CO)O2)C=C1F
- 3'-L-Lysyl-floxuridine (MNXM166058; sabiorkM:27704)
- H2O (WATER; mnx:WATER), H2O, charge 0, SMILES [H]O[H]

The same reaction in each source database:
- SABIO-RK: H2O + 3'-L-Lysyl-floxuridine = L-Lysine + 5-Fluorodeoxyuridine

Names: carboxylesterase
EC numbers: 3.1.1.1 (carboxylesterase)
Source identifiers: SABIO-RK 12414
MetaNetX MNXR131304
